A compound

Properties:
  Formula: C20H19NO4
  Exact mass: 337.1314
  Mol weight: 337.37

Classification:
  Lipids > PK  Polyketides > PK12 Flavonoids > PK1211 Flavones and Flavonols
  Phytochemical compounds > Flavonoids > Flavonoids > Flavones

The compound described above: Ficine
KEGG compound C10594
Also called: 4H-1-Benzopyran-4-one, 5,7-dihydroxy-8-(1-methyl-2-pyrrolidinyl)-2-phenyl-, (-)-

Cross-references:
  CAS: 2520-36-7
  PubChem: 12777
  ChEBI: 5059
  LIPIDMAPS: LMPK12110158
  KNApSAcK: C00002339
  J-GLOBAL: J94.588I
